MNXR181029: UTP-monosaccharide-1-phosphate uridylyltransferase

Reaction: UTP (MNXM1101474) + H(+) (MNXM1) + beta-L-galactose 1-phosphate (MNXM739961) = UDP-alpha-D-galactose (MNXM1104754) + diphosphate (MNXM11)
Mass and charge balanced.
Compounds:
- UTP (MNXM1101474; chebi:46398), C9H11N2O15P3, charge -4, SMILES O=C1C=CN([C@@H]2O[C@H](COP(=O)([O-])OP(=O)([O-])OP(=O)([O-])[O-])[C@@H](O)[C@H]2O)C(=O)N1
- H(+) (MNXM1; mnx:PROTON), H, charge 1, SMILES [H+]
- beta-L-galactose 1-phosphate (MNXM739961; chebi:75522), C6H11O9P, charge -2, SMILES O=P([O-])([O-])O[C@H]1O[C@@H](CO)[C@@H](O)[C@@H](O)[C@@H]1O
- UDP-alpha-D-galactose (MNXM1104754; chebi:66914), C15H22N2O17P2, charge -2, SMILES O=C1C=CN([C@@H]2O[C@H](COP(=O)([O-])OP(=O)([O-])O[C@H]3O[C@H](CO)[C@H](O)[C@H](O)[C@H]3O)[C@@H](O)[C@H]2O)C(=O)N1
- diphosphate (MNXM11; chebi:33019), HO7P2, charge -3, SMILES [H]OP(=O)([O-])OP(=O)([O-])[O-]
EC numbers: 2.7.7.64 (UTP-monosaccharide-1-phosphate uridylyltransferase)

The same reaction in each source database:
- ModelSEED rxn35669 (UTP-monosaccharide-1-phosphate uridylyltransferase; 2.7.7.64-RXN.c.metaexp.CPDQT-4_UDP-GALACTOSE; PsUSP; UDP-sugar pyrophosphorylase): UTP + alpha-L-galactose-1-phosphate = PPi + UDP-galactose
